# HSPB8
Type: protein
Organism: Homo sapiens
Identifier: Q9UJY1
Protein name: Heat shock protein beta-8

Curated causal relations that act on it:
- MAPK3 (Mitogen-activated protein kinase 3) up-regulates HSPB8 by phosphorylation at Ser27 (PFRDSPLsSRLLDDG), Thr87 (GVPAEGRtPPPFPGE).
  Evidence (PMID 22721717; Homo sapiens): Hsp22 is phosphorylated by protein kinase c (at residues ser(14) and thr(63)) and by p44 mitogen-activated protein kinase (at residues ser(27) and thr(87)). Concerning the possible function of hsp22, no definitive conclusions can be drawn with the available data, although its function might be to bind to and modulate the activity of hsp27.Some Studies claimed that phosphorylation is required for the translocation
- MAPK3 (Mitogen-activated protein kinase 3) up-regulates the activity of HSPB8 by phosphorylation at Thr87 (GVPAEGRtPPPFPGE), Ser27 (PFRDSPLsSRLLDDG).
  Evidence (PMID 11342557; Homo sapiens, muscle): Hsp22 is phosphorylated by protein kinase c (at residues ser(14) and thr(63)) and by p44 mitogen-activated protein kinase (at residues ser(27) and thr(87)). Concerning the possible function of hsp22, no definitive conclusions can be drawn with the available data, although its function might be to bind to and modulate the activity of hsp27.Some Studies claimed that phosphorylation is required for the translocation
- PRKCA (Protein kinase C alpha type) up-regulates HSPB8 by phosphorylation at Thr63 (LSSAWPGtLRSGMVP), Ser14 (PFSCHYPsRLRRDPF).
  Evidence (PMID 22721717; Homo sapiens): Hsp22 is phosphorylated by protein kinase c (at residues ser(14) and thr(63)) and by p44 mitogen-activated protein kinase (at residues ser(27) and thr(87)). Concerning the possible function of hsp22, no definitive conclusions can be drawn with the available data, although its function might be to bind to and modulate the activity of hsp27.Some Studies claimed that phosphorylation is required for the translocation
- PRKCA (Protein kinase C alpha type) up-regulates the activity of HSPB8 by phosphorylation at Thr63 (LSSAWPGtLRSGMVP), Ser14 (PFSCHYPsRLRRDPF).
  Evidence (PMID 11342557; Homo sapiens, muscle): Hsp22 is phosphorylated by protein kinase c (at residues ser(14) and thr(63)) and by p44 mitogen-activated protein kinase (at residues ser(27) and thr(87)). Concerning the possible function of hsp22, no definitive conclusions can be drawn with the available data, although its function might be to bind to and modulate the activity of hsp27.Some Studies claimed that phosphorylation is required for the translocation
- PKA (protein family: PRKACA, PRKACG, PRKACB) destabilizes HSPB8 by phosphorylation at Ser24 (RRDPFRDsPLSSRLL), Ser57 (DWALPRLsSAWPGTL).
  Evidence (PMID 18298377; in vitro): Human small heat shock protein with molecular mass 22 kD (HSP22, HspB8) contains two Ser residues (Ser24 and Ser57) in consensus sequence RXS and is effectively phosphorylated by cAMP-dependent protein kinase in vitro. Mutation S24D did not affect, whereas mutations S57D or S24,57D prevented phosphorylation of HSP22 by cAMP-dependent protein kinase thus indicating that Ser57 is the primary site of phosphorylation. Phosphorylation (or mutation) of Ser57 (or Ser24 and Ser57) resulted in changes of the local environment of tryptophan residues and increased HSP22 susceptibility to chymotrypsinolysis.